Illustration of the molecular mechanism of UTI in treating colitis in mice
Integrative Multiomics Profiling Unveils the Protective Function of Ulinastatin against Dextran Sulfate Sodium-Induced Colitis. Tianyu Yu, et al. Antioxidants (Basel). 2024 Feb;13(2). PMC10886110, F9

Illustration of the molecular mechanism of UTI in treating colitis in mice. UTI treatment regulates JAK2/STAT3/SOCS1 pathway, improves microbiota structure, and promotes metabolites generation. These mechanisms protect the intestinal barrier, reduce colonic inflammation, and maintain gut homeostasis

Automatic matches of the figure's words to Homo sapiens gene names (unchecked): NR0B1, MPZ, PMP22, BAAT, SOD1, IL1A, IL1B, IL6, AMBP, LINC00689
